Relations between molecules in a Homo sapiens pathway from NCI Pathway Interaction Database.
The pairs below are inferred automatically from reactions and complexes. Any citations are for those, not for the pair itself.

Each of EFNA5, EPHA5 controls phosphorylation of FYN [PMID 10601038, 11032807].
Found in complexes with one another: EFNA5, EPHA5.

Genes (3): EFNA5, EPHA5, FYN

Pathway: Ephrin A reverse signaling